Koduru2022 - Lactobacillus casei subsp. casei ATCC 393 (BioModels MODEL2210190001): Glutathione metabolism
Organism: Lacticaseibacillus casei
5 reactions and 6 genes.

- 2 Reduced glutathione + Hydrogen peroxide → Oxidized glutathione + 2 H2O in the cytoplasm. glutathione peroxidase (EC 1.11.1.9), encoded by COBRAProtein330 [LBCZ_RS04080].
- 2 Reduced glutathione + NADP+ ⇌ Oxidized glutathione + H+ + NADPH in the cytoplasm. glutathione-disulfide reductase (EC 1.8.1.7), encoded by COBRAProtein332 [LBCZ_RS12415] or COBRAProtein331 [LBCZ_RS10130].
- Cys-Gly + H2O ⇌ L-Cysteine + Glycine in the cytoplasm. alanyl aminopeptidase (cys-gly) (EC 3.4.11.2), encoded by COBRAProtein598 [LBCZ_RS10845].
- ATP + L-Cysteine + L-Glutamate → ADP + gamma-L-Glutamyl-L-cysteine + H+ + Phosphate in the cytoplasm. glutamate-cysteine ligase (EC 6.3.2.2), encoded by COBRAProtein307 [LBCZ_RS05575].
- H2O + L-Prolinylglycine → Glycine + L-Proline in the cytoplasm. aminopeptidase (pro-gly) (EC 3.4.11.2), encoded by COBRAProtein599 [LBCZ_RS01625].

Genes: COBRAProtein307, COBRAProtein330, COBRAProtein332, COBRAProtein331, COBRAProtein598, COBRAProtein599